Reaction: L-arginine amidinohydrolase
KEGG reaction R00551

Equation
L-Arginine + H2O <=> L-Ornithine + Urea

Compounds
H2O (C00001, H2O)
L-Arginine (C00062, C6H14N4O2)
L-Ornithine (C00077, C5H12N2O2)
Urea (C00086, CH4N2O)

Substrate-product pairs
L-Arginine / L-Ornithine (RC00024)
L-Arginine / Urea (RC00329)

Pathways
Arginine biosynthesis (map00220)
Arginine and proline metabolism (map00330)
Metabolic pathways (map01100)
Biosynthesis of secondary metabolites (map01110)
Biosynthesis of amino acids (map01230)

Modules
Urea cycle (M00029)
Polyamine biosynthesis, arginine => ornithine => putrescine (M00134)

Enzymes
arginase (EC 3.5.3.1)

Orthologs
arginase (rocF, arg, K01476): human ARG1, ARG2; budding yeast CAR1; Arabidopsis ARGAH2, ARGAH1

Cross-references
RHEA: 20572
